SWC3 (SGD:S000000009)
GO-CAM causal activity model. Organism: Saccharomyces cerevisiae S288C.

Annotated activities:
- SWC3 acts in chromatin remodeling [direct assay: PMID 14645854]
- SWC3 acts in endoplasmic reticulum organization [mutant phenotype: PMID 12868057]
- SWC3 has nucleosomal DNA binding [direct assay: PMID 39357520]
Other statements:
- SWC3 (located in mitochondrion) [high throughput direct assay: PMID 14576278]
- SWC3 (located in nucleus) [high throughput direct assay: PMID 14562095]
- SWC3 (part of Swr1 complex) [direct assay: PMID 14645854]